Virion - Rotavirus - Homo sapiens (human)
KEGG pathway hsa03271
Organism: Homo sapiens (human) (Eukaryotes > Animals > Mammals > Primates)
Class: Genetic Information Processing > Information processing in viruses

[Genes]
* ITGA2 (3673): integrin subunit alpha 2 [K06481]
* ITGB1 (3688): integrin subunit beta 1 [K05719]

[References]
* Lu X et al. Mechanism for coordinated RNA packaging and genome replication by rotavirus polymerase VP1. Structure 16:1678-88 (2008) doi:10.1016/j.str.2008.09.006
* Kumar D et al. 2.7 A cryo-EM structure of rotavirus core protein VP3, a unique capping machine with a helicase activity. Sci Adv 6:eaay6410 (2020) doi:10.1126/sciadv.aay6410
* Trask SD et al. Structural insights into the coupling of virion assembly and rotavirus replication. Nat Rev Microbiol 10:165-77 (2012) doi:10.1038/nrmicro2673
* Ding K et al. In situ structures of rotavirus polymerase in action and mechanism of mRNA transcription and release. Nat Commun 10:2216 (2019) doi:10.1038/s41467-019-10236-7
* McClain B et al. X-ray crystal structure of the rotavirus inner capsid particle at 3.8 A resolution. J Mol Biol 397:587-99 (2010) doi:10.1016/j.jmb.2010.01.055
* Settembre EC et al. Atomic model of an infectious rotavirus particle. EMBO J 30:408-16 (2011) doi:10.1038/emboj.2010.322
* Grant T and Grigorieff N. Measuring the optimal exposure for single particle cryo-EM using a 2.6 A reconstruction of rotavirus VP6. Elife 4:e06980 (2015) doi:10.7554/eLife.06980
* Chen JZ et al. Molecular interactions in rotavirus assembly and uncoating seen by high-resolution cryo-EM. Proc Natl Acad Sci U S A 106:10644-8 (2009) doi:10.1073/pnas.0904024106
* Herrmann T et al. Functional refolding of the penetration protein on a non-enveloped virus. Nature 590:666-670 (2021) doi:10.1038/s41586-020-03124-4
* Shah PNM et al. Characterization of the rotavirus assembly pathway in situ using cryoelectron tomography. Cell Host Microbe 31:604-615.e4 (2023) doi:10.1016/j.chom.2023.03.004
* Asensio-Cob D et al. Rotavirus Particle Disassembly and Assembly In Vivo and In Vitro. Viruses 15:v15081750 (2023) doi:10.3390/v15081750
